Relations of Homo sapiens G6PC2 in KEGG, through Pathway Commons
The pairs below are inferred automatically from reactions and complexes. Any citations are for those, not for the pair itself.

G6PC2 catalyses a step that follows the step catalysed by ENTPD2; ENTPD3.
G6PC2 catalyses a step that precedes the step catalysed by CARNS1.